Caption: Summary schematic of the metabolic influence of estrogens (E) and progestins (P) on breast cancer cellular metabolism. Estrogens activate oxphos and pentose phosphate pathway (PPP) in a cell line specific manner. Progestins activate glycolysis, lactate production, and fatty acid biosynthesis. The combination further shifts cellular metabolism towards glycolysis and glycerolipid metabolism. Amino acid metabolism, AA Metab; Fatty acid biosynthesis, FA Biosyn; glucose, Glc; Glucose transporter 1, GLUT; oxidative phosphorylation, OXPHOS; pyruvate, Pyruv; tricarbocylic acid cycle, TCA.
Paper: Estrogens and Progestins Cooperatively Shift Breast Cancer Cell Metabolism. Ashley V. Ward, et al. Cancers (Basel). 2022 Apr;14(7):1776. PMC8996926, F7
Pathway figure: Estrogens and Progestins Cooperatively Shift Breast Cancer Cell Metabolism
